PPP2R5A
Organism: Homo sapiens
Modification: dephosphorylation
Protein name: Serine/threonine-protein phosphatase 2A 56 kDa regulatory subunit alpha isoform

Substrates and sites (the sources may list a subunit or partner of the modifying enzyme):
MAPT: Ser140 [HPRD; PMID 12435421]; Ser141 [HPRD; PMID 12435421]; Ser198 [HPRD; PMID 12435421]; Ser199 [HPRD; PMID 12435421]; Ser515 [HPRD; PMID 12435421]; Ser516 [HPRD; PMID 12435421]; Ser519 [HPRD; PMID 12435421]
NOS3: Thr495 [HPRD; PMID 11397791]; Ser1177 [HPRD; PMID 12501214]